EC 4.2.2.9: pectate disaccharide-lyase (BRENDA)
KEGG pathways: Pentose and glucuronate interconversions

Protein:
- Clostridium multifermentans, Streptomyces nitrosporeus, Dickeya chrysanthemi, Dickeya chrysanthemi 3937, Streptomyces massasporeus, Erwinia sp., Erwinia sp. W2, Aspergillus tubingensis, Acrophialophora nainiana [Macmillan 1966, Miller 1970, Macmillan 1964, Sato 1979, Shevchik 1998, Sato 1980, Hatanaka 1972, Hatanaka 1973, Kester 1999, Celestino 2006]
- 2 different enzyme types: exopolygalacturonate lyase X, i.e. Pel X, and exopectate lyase W, i.e. PelW; Dickeya chrysanthemi [Kester 1999]
- 3937; Dickeya chrysanthemi, Dickeya chrysanthemi 3937 [Shevchik 1999a]
- rumen bacterium, strain ATCC 19207; Lachnospira multipara [Duskova 2001]
- subsp. carotovora; Pectobacterium carotovorum [Ikeda 1984, Kegoya 1984]
- pelX (E0SDR9), pelW (Q05526) (pelX (E0SDR9): gene pelX; i.e. Erwinia chrysanthemi, gene pelX; pelW (Q05526): i.e. Erwinia chrysanthemi, gene pelW; pelW (Q05526): gene pelW; i.e. Erwinia chrysanthemi, gene pelW); Dickeya dadantii, Dickeya dadantii 3937 [Hassan 2013]
- pelX (Q9Z5P8) (3937); Dickeya chrysanthemi, Dickeya chrysanthemi 3937 [Shevchik 1999b]

Reaction and mechanism:
- (1,4-alpha-D-galacturonosyl)n = (1,4-alpha-D-galacturonosyl)n-2 + 4-(4-deoxy-alpha-D-galact-4-enuronosyl)-D-galacturonate (trans-elimination mechanism); Clostridium multifermentans [Macmillan 1964]

Natural substrates and products:
- inducible; Clostridium multifermentans [Macmillan 1966]

Substrates and products:
- does not cleave digalacturonate; Dickeya chrysanthemi, Dickeya chrysanthemi 3937 [Shevchik 1999b]
- no activity with pectin of high methoxyl content; Clostridium multifermentans [Macmillan 1964]
- substrate specificity, overview, no activity for both enzyme types with monomethyl-esterified digalacturonate substrates and with 2-methyl-tri-G-galacturonate; Dickeya chrysanthemi [Kester 1999]
- 1-methyl-di-D-galacturonate -> ? (alpha-(1-4)-linked, 36% of the activity with di-D-galacturonate); Aspergillus tubingensis [Kester 1999]
- 1-methyl-tri-D-galacturonate -> ? (alpha-(1-4)-linked); Dickeya chrysanthemi [Kester 1999]
- 1-methyl-tri-D-galacturonate -> ? (best substrate, alpha-(1-4)-linked); Aspergillus tubingensis [Kester 1999]
- 2-methyl-di-D-galacturonate -> ? (alpha-(1-4)-linked, 35% of the activity with di-D-galacturonate); Aspergillus tubingensis [Kester 1999]
- 2-methyl-tri-D-galacturonate -> ? (alpha-(1-4)-linked, 19% of the activity with tri-D-galacturonate or 1-methyl-tri-D-galacturonate); Aspergillus tubingensis [Kester 1999]
- 3-methyl-tri-D-galacturonate -> ? (alpha-(1-4)-linked, 18% of the activity with tri-D-galacturonate or 1-methyl-tri-D-galacturonate); Aspergillus tubingensis [Kester 1999]
- 3-methyl-tri-D-galacturonate -> ? (poor substrate only for PelW, not for PelX); Dickeya chrysanthemi [Kester 1999]
- DELTA4,5-unsaturated tri-D-galacturonate -> ? (alpha-(1-4)-linked, low activity with PelX); Dickeya chrysanthemi [Kester 1999]
- di-D-galacturonate -> ? (alpha-(1-4)-linked); Aspergillus tubingensis [Kester 1999]
- galacturonic acid -> ?; Acrophialophora nainiana [Celestino 2006]
- heptagalacturonate -> ? (better substrate than polygalacturonate); Dickeya chrysanthemi [Shevchik 1999b]
- hexagalacturonic acid -> ? (51% of the activity with low molecular polygalacturonic acid); Streptomyces massasporeus [Sato 1980]
- hexagalacturonic acid -> ? (better substrate than polygalacturonate); Dickeya chrysanthemi [Shevchik 1999b]
- oligogalacturonate -> ?; Pectobacterium carotovorum [Ikeda 1984]
- pectic acid -> 4,5-unsaturated digalacturonic acid; Pectobacterium carotovorum [Kegoya 1984]
- pectic acid -> 4,5-unsaturated digalacturonic acid (acid-soluble pectic acid and acid-insoluble pectic acid); Erwinia sp., Erwinia sp. W2 [Hatanaka 1972]
- pectin -> ?; Acrophialophora nainiana [Celestino 2006]
- pentagalacturonic acid -> ? (60% of the activity with low molecular polygalacturonic acid); Streptomyces massasporeus [Sato 1980]
- pentagalacturonic acid -> ? (better substrate than polygalacturonate); Dickeya chrysanthemi, Dickeya chrysanthemi 3937 [Shevchik 1999b]
- poly-D-galacturonic acid -> ? (pectin from citrus); Lachnospira multipara [Duskova 2001]
- polygalacturonate -> unsaturated digalacturonate; Dickeya chrysanthemi, Clostridium multifermentans, Streptomyces nitrosporeus, Erwinia sp., Dickeya chrysanthemi 3937, Pectobacterium carotovorum [Shevchik 1999a, Miller 1970, Sato 1979, Hatanaka 1973, Shevchik 1999b, Ikeda 1984]
- polygalacturonate -> unsaturated digalacturonate (low molecular polygalacturonic acid, very low activity with high molecular polygalacturonic acid); Streptomyces massasporeus [Sato 1980]
- polygalacturonate -> unsaturated digalacturonate (product: 4,5-unsaturated digalacturonic acid); Pectobacterium carotovorum [Kegoya 1984]
- polygalacturonate -> unsaturated digalacturonate (product: plus one molecule of digalacturonate originating from the nonreducing end of the chain); Clostridium multifermentans [Macmillan 1966]
- polygalacturonate -> unsaturated digalacturonate (product: the major end product is O-(4-deoxy-beta-L-threo-hexopyranos-4-enyluronic acid)-(1,4)-D-galacturonic acid); Clostridium multifermentans [Macmillan 1964]
- polygalacturonate I -> ?; Pectobacterium carotovorum [Ikeda 1984]
- polygalacturonate II -> ?; Pectobacterium carotovorum [Ikeda 1984]
- tetragalacturonic acid -> ?; Dickeya chrysanthemi, Dickeya chrysanthemi 3937 [Shevchik 1999a]
- tetragalacturonic acid -> ? (52% of the activity with low molecular polygalacturonic acid); Streptomyces massasporeus [Sato 1980]
- tetragalacturonic acid -> ? (maximal activity, better substrate than polygalacturonate); Erwinia sp., Erwinia sp. W2, Dickeya chrysanthemi, Dickeya chrysanthemi 3937 [Hatanaka 1972, Shevchik 1999b]
- tri-D-galacturonate -> ? (alpha-(1-4)-linked); Aspergillus tubingensis [Kester 1999]
- tri-D-galacturonate -> ? (alpha-(1-4)-linked, best substrate for both enzyme types); Dickeya chrysanthemi [Kester 1999]
- trigalacturonic acid -> ?; Dickeya chrysanthemi, Dickeya chrysanthemi 3937, Erwinia sp., Erwinia sp. W2, Pectobacterium carotovorum [Shevchik 1999a, Hatanaka 1972, Ikeda 1984]
- trigalacturonic acid -> ? (248% of the activity with low molecular polygalacturonic acid); Streptomyces massasporeus [Sato 1980]
- trigalacturonic acid -> ? (poor substrate); Dickeya chrysanthemi, Dickeya chrysanthemi 3937 [Shevchik 1999b]

Metals and ions:
- Ba2+ (stimulates); Clostridium multifermentans [Macmillan 1966]
- Ca2+ (greatest stimulation of divalent cations tested, Km: 0.06 mM); Clostridium multifermentans [Macmillan 1966]
- Ca2+ (required, optimal concentration is 0.5 mM); Streptomyces massasporeus [Sato 1980]
- Ca2+ (slight activation); Erwinia sp. [Hatanaka 1973]
- Ca2+ (stimulates); Clostridium multifermentans [Macmillan 1964]
- Ca2+ (weak activation); Dickeya chrysanthemi, Pectobacterium carotovorum [Shevchik 1999b, Ikeda 1984]
- Co2+ (activates); Erwinia sp. [Hatanaka 1972]
- Co2+ (weak activation); Erwinia sp., Dickeya chrysanthemi [Hatanaka 1973, Shevchik 1999b]
- Cu2+ (weak activation); Dickeya chrysanthemi [Shevchik 1999b]
- Fe2+ (activates, 85% of maximal activity in 0.1 M TES, pH 7.4, 0.1 mM Fe2+); Dickeya dadantii [Hassan 2013]
- K+ (slight stimulation); Erwinia sp. [Hatanaka 1973]
- Mg2+ (no effect); Acrophialophora nainiana [Celestino 2006]
- Mg2+ (stimulates); Clostridium multifermentans [Macmillan 1966]
- Mn2+ (50% of the stimulation with Ca2+); Streptomyces massasporeus [Sato 1980]
- Mn2+ (activates); Erwinia sp. [Hatanaka 1972]
- Mn2+ (stimulates); Clostridium multifermentans [Macmillan 1966, Macmillan 1964]
- Mn2+ (weak activation); Erwinia sp., Dickeya chrysanthemi [Hatanaka 1973, Shevchik 1999b]
- Na+; Pectobacterium carotovorum [Ikeda 1984]
- Na+ (strong activation); Erwinia sp. [Hatanaka 1973]
- Ni2+ (weak activation); Dickeya chrysanthemi [Shevchik 1999b]
- Sr2+ (50% of the stimulation with Ca2+); Streptomyces massasporeus [Sato 1980]
- Sr2+ (stimulates); Clostridium multifermentans [Macmillan 1966, Macmillan 1964]

Activators (+):
- 2,2'-dithiodipyridine; Acrophialophora nainiana [Celestino 2006]
- 5,5-dithio-bis 2-nitrobenzoic acid; Acrophialophora nainiana [Celestino 2006]
- beta-mercaptoethanol; Acrophialophora nainiana [Celestino 2006]
- diethyl dicarbonate; Acrophialophora nainiana [Celestino 2006]
- dithiothreitol; Acrophialophora nainiana [Celestino 2006]
- L-cysteine; Acrophialophora nainiana [Celestino 2006]
- L-tryptophan; Acrophialophora nainiana [Celestino 2006]
- PelN (presence of PelN has an synergistic effect on PelX activity); Dickeya dadantii [Hassan 2013]
- triethylenetetramine (activates); Pectobacterium carotovorum [Ikeda 1984]

Inhibitors (-):
- 1-ethyl-3-(3-dimethylamino-propyl) carbodiimide (weak inhibitor); Acrophialophora nainiana [Celestino 2006]
- Al3+ (inhibitory); Acrophialophora nainiana [Celestino 2006]
- Ba2+ (slight inhibition); Erwinia sp. [Hatanaka 1973]
- Ca2+ (inhibitory); Acrophialophora nainiana [Celestino 2006]
- Cu2+; Erwinia sp. [Hatanaka 1972]
- Cu2+ (inhibitory); Acrophialophora nainiana [Celestino 2006]
- diethylenetriaminepentaacetate; Pectobacterium carotovorum [Ikeda 1984]
- EDTA; Dickeya chrysanthemi, Clostridium multifermentans, Streptomyces massasporeus, Erwinia sp. [Shevchik 1999a, Macmillan 1966, Sato 1980, Hatanaka 1973, Shevchik 1999b]
- Fe2+ (inhibitory); Acrophialophora nainiana [Celestino 2006]
- Hg2+; Erwinia sp., Pectobacterium carotovorum [Hatanaka 1972, Ikeda 1984]
- hydroxyethylenediaminetriacetate (mixed type inhibition); Pectobacterium carotovorum [Ikeda 1984]
- Mg2+ (slight inhibition); Erwinia sp. [Hatanaka 1973]
- Mn2+ (inhibitory); Acrophialophora nainiana [Celestino 2006]
- N-bromosuccinimide (complete inhibition); Acrophialophora nainiana [Celestino 2006]
- trans-1,2-cyclohexanediaminetetraacetate; Pectobacterium carotovorum [Ikeda 1984]
- Zn2+ (inhibitory); Acrophialophora nainiana [Celestino 2006]

KM:
- Km for polygalacturonate is 0.114% on the basis of dry, ash-free polygalacturonic acid, in presence of 0.5 mM CaCl2; Clostridium multifermentans [Macmillan 1966]
- 0.0013 mM for polygalacturonate I; Pectobacterium carotovorum [Ikeda 1984]
- 0.0016 mM for polygalacturonate II; Pectobacterium carotovorum [Ikeda 1984]
- 0.0032 mM for oligogalacturonate; Pectobacterium carotovorum [Ikeda 1984]
- 0.0054 mM for trigalacturonate; Pectobacterium carotovorum [Ikeda 1984]

Specific activity:
- substrate specificity; Dickeya chrysanthemi, Aspergillus tubingensis [Kester 1999]
- 1.311 µmol/min/mg (fractionated enzyme in supernatant fluid, no activity in crude cell extract); Lachnospira multipara [Duskova 2001]
- 4.1 µmol/min/mg; Erwinia sp. [Hatanaka 1972]

Function:
- evolution (PelX belongs to the PL9 family); Dickeya dadantii [Hassan 2013]

Localisation:
- cytoplasm; Dickeya chrysanthemi [Shevchik 1999a]
- cytosol; Lachnospira multipara [Duskova 2001]
- cytosol (PelW); Dickeya dadantii [Hassan 2013]
- extracellular; Clostridium multifermentans [Macmillan 1966]
- periplasm (PelX); Dickeya dadantii [Hassan 2013]

Post-translational modification:
- side-chain modification (contains about 13% carbohydrate); Streptomyces nitrosporeus [Sato 1979]

Subunits:
- x * 76000, SDS-PAGE; Pectobacterium carotovorum [Kegoya 1984]
- x * 76938, calculation from nucleotide sequence; Dickeya chrysanthemi [Shevchik 1999b]
- monomer; Acrophialophora nainiana [Celestino 2006]
- monomer (1 * 38000, SDS-PAGE); Streptomyces nitrosporeus [Sato 1979]
- monomer (1 * 54000, SDS-PAGE); Streptomyces massasporeus [Sato 1980]

Molecular weight:
- 32400 Da (equilibrium centrifugation); Streptomyces nitrosporeus [Sato 1979]
- 35000 Da (SDS-PAGE, mass spectrometry); Acrophialophora nainiana [Celestino 2006]
- 38000 Da (1 * 38000, SDS-PAGE); Streptomyces nitrosporeus [Sato 1979]
- 39000 Da (gel filtration); Streptomyces nitrosporeus [Sato 1979]
- 54000 Da (gel filtration); Streptomyces massasporeus [Sato 1980]
- 76000 Da (x * 76000, SDS-PAGE); Pectobacterium carotovorum [Kegoya 1984]
- 76938 Da (x * 76938, calculation from nucleotide sequence); Dickeya chrysanthemi [Shevchik 1999b]

pH optimum:
- 7.4 (85% of maximal activity in 0.1 M TES, pH 7.4, 0.1 mM Fe2+); Dickeya dadantii [Hassan 2013]
- 8; Acrophialophora nainiana [Celestino 2006]
- 8 (assay at); Dickeya chrysanthemi [Kester 1999]
- 8.5; Clostridium multifermentans, Dickeya chrysanthemi [Macmillan 1966, Macmillan 1964, Shevchik 1999b]
- 9.5; Streptomyces massasporeus [Sato 1980]

pH range:
- 6-8.5 (pH 5: no activity, pH 6.0: 15% of maximal activity, pH 7.0: 40% of maximal activity, pH 8.5: maximal activity); Clostridium multifermentans [Macmillan 1966]
- 7-9 (pH 7: about 40% of maximal activity, pH 9: about 85% of maximal activity); Clostridium multifermentans [Macmillan 1964]
- 8-9 (up to 55°C); Acrophialophora nainiana [Celestino 2006]

Temperature optimum:
- 37 °C (assay at); Dickeya chrysanthemi [Kester 1999]
- 40 °C; Streptomyces massasporeus [Sato 1980]
- 45 °C; Dickeya chrysanthemi [Shevchik 1999b]
- 60 °C; Acrophialophora nainiana [Celestino 2006]

Temperature range:
- 30-60 °C; Acrophialophora nainiana [Celestino 2006]

pH stability:
- 3-10 (2°C, 72 h, relatively stable); Streptomyces massasporeus [Sato 1980]
- 5-9 (at 50-55°C); Acrophialophora nainiana [Celestino 2006]
- 6 (38°C, most stable at); Clostridium multifermentans [Miller 1970]

Thermal stability:
- 45 °C (5 min, 50% loss of activity); Dickeya chrysanthemi [Shevchik 1999b]
- 45 °C (Mn2+ or Co2+ increases half-life from 4 min to 15 min); Dickeya chrysanthemi [Shevchik 1999a]
- 45-70 °C; Acrophialophora nainiana [Celestino 2006]
- 50 °C (pH 7.0, 10 min, stable below); Streptomyces massasporeus [Sato 1980]
- 60 °C (pH 7.0, 10 min, 85% loss of activity); Streptomyces massasporeus [Sato 1980]

Stability:
- Ca2+ stablizes; Dickeya chrysanthemi, Clostridium multifermentans [Shevchik 1999a, Miller 1970]
- Mn2+ stablizes; Dickeya chrysanthemi, Clostridium multifermentans [Shevchik 1999a, Miller 1970]

Purification:
- partial; Clostridium multifermentans [Macmillan 1964]
- ultrafiltration and three-step chromatographic procedures, Sephacryl S-100 column, DEAE-Sepharose ion-exchange column, Sephadex G-50 column chromatography; Acrophialophora nainiana [Celestino 2006]

Application:
- industry (degumming and retting of fiber crops and pre-treatment of pectic waste water from fruit juice industries); Acrophialophora nainiana [Celestino 2006]

Names used:
- exo-pectate lyase; Acrophialophora nainiana [Celestino 2006]
- exocleaving pectate lyase; Dickeya dadantii [Hassan 2013]
- exopectate lyase; Lachnospira multipara, Dickeya dadantii [Duskova 2001, Hassan 2013]
- exopectate lyase W; Dickeya chrysanthemi [Kester 1999]
- exopectate pectate lyase; Dickeya dadantii [Hassan 2013]
- exopolygalacturonase; Aspergillus tubingensis [Kester 1999]
- exopolygalacturonate lyase X; Dickeya chrysanthemi [Kester 1999]
- exopolymethylgalacturonate lyase; Acrophialophora nainiana [Celestino 2006]
- PECI (extracellular pectinase); Acrophialophora nainiana [Celestino 2006]
- PelW; Dickeya chrysanthemi, Dickeya dadantii [Kester 1999, Hassan 2013]
- PelX; Dickeya chrysanthemi, Dickeya dadantii [Kester 1999, Hassan 2013]
- poly (1,4-alpha-D-galacturonide) exolyase; Lachnospira multipara [Duskova 2001]

Organism:
- 3937 [Shevchik 1998]

References:
[Shevchik 1999a] Shevchik, V.E.; Condemine, G.; Robert-Baudouy, J.; Hugouvieux-Cotte-Pattat, N. The exopolygalacturonate lyase PelW and the oligogalacturonate lyase Ogl, two cytoplasmic enzymes of pectin catabolism in Erwinia chrysanthemi 3937 (1999), J. Bacteriol., 181, 3912-3919.
[Macmillan 1966] Macmillan, J.D.; Phaff, H.J. Exopolygalacturonate lyase from Clostridium multifermentans. II. Further purification and exopolygalacturonate lyase and pectinesterase from Clostridium multifermentans (1966), Methods Enzymol., 8, 632-635.
[Miller 1970] Miller, L.; Macmillan, J.D. Mode of action of pectic enzymes. II. Further purification of exopolygalacturonate lyase and pectinesterase from Clostridium multifermentans (1970), J. Bacteriol., 102, 72-78.
[Macmillan 1964] Macmillan, J.D.; Vaughn, R.H. Purification and properties of a polygalacturonic acid-trans-eliminase produced by Clostridium multifermentans (1964), Biochemistry, 3, 564-572.
[Sato 1979] Sato, M.; Kaji, A. Further properties of the new type of exopolygalacturonate lyase from Streptomyces nitrosporeus (1979), Agric. Biol. Chem., 43, 1547-1551.
[Shevchik 1998] Shevchik, V.; Scott, M.; Mayans, O.; Jenkins, J. Crystallization and preliminary X-ray analysis of a member of a new family of pectate lyases, PeIL from Erwinia chrysanthemi (1998), Acta Crystallogr. Sect. D, 54, 419-422.
[Sato 1980] Sato, M.; Kaji, A. Exopolygalacturonate lyase produced by Streptomyces massasporeus (1980), Agric. Biol. Chem., 44, 717-721.
[Hatanaka 1972] Hatanaka, C.; Ozawa, J. Exopectic acid transeliminase of an Erwinia (1972), Agric. Biol. Chem., 36, 2307-2313.
[Hatanaka 1973] Hatanaka, C.; Ozawa, J. Effect of metal ions on activity of exopectic acid transeliminase of Erwinia sp. (1973), Agric. Biol. Chem., 37, 593-597.
[Shevchik 1999b] Shevchik, V.E.; Kester, H.C.M.; Benen, J.A.E.; Visser, J.; Robert-Baudouy, J.; Hugouvieux-Cotte-Pattat, N. Characterization of the exopolygalacturonate lyase PelX of Erwinia chrysanthemi 3937 (1999), J. Bacteriol., 181, 1652-1663.
[Ikeda 1984] Ikeda, S.; Kegoya, Y.; Hatanaka, C. Effect of chelating agents on exopolygalacturonate lyase of Erwinia carotovora subsp. carotovora (1984), Agric. Biol. Chem., 48, 2777-2782.
[Kegoya 1984] Kegoya, Y.; Setoguchi, M.; Yokohiki, K.; Hatanaka, C. Affinity chromatography of exopolygalactururonate lyase from Erwinia carotovora subsp. carotovora (1984), Agric. Biol. Chem., 48, 1055-1060.
[Kester 1999] Kester, H.C.M.; Magaud, D.; Roy, C.; Anker, D.; Doutheau, A.; Shevchik, V.; Hugouvieux-Cotte-Pattat, N.; Benen, J.A.E.; Visser, J. Performance of selected microbial pectinases on synthetic monomethyl-esterified di- and trigalacturonates (1999), J. Biol. Chem., 274, 37053-37059.
[Duskova 2001] Duskova, D.; Marounek, M. Fermentation of pectin and glucose, and activity of pectin-degrading enzymes in the rumen bacterium Lachnospira multiparus (2001), Lett. Appl. Microbiol., 33, 159-163.
[Celestino 2006] Celestino, S.M.; Maria de Freitas, S.; Javier Medrano, F.; Valle de Sousa, M.; Filho, E.X. Purification and characterization of a novel pectinase from Acrophialophora nainiana with emphasis on its physicochemical properties (2006), J. Biotechnol., 123, 33-42.
[Hassan 2013] Hassan, S.; Shevchik, V.E.; Robert, X.; Hugouvieux-Cotte-Pattat, N. PelN is a new pectate lyase of Dickeya dadantii with unusual characteristics (2013), J. Bacteriol., 195, 2197-2206.